Pathway: GMP biosynthesis via salvage pathway
Organism: Jannaschia sp. (strain CCS1)

Class: Purine metabolism

Sub-pathway: GMP from guanine
Step 1 of 1: Xanthine-guanine phosphoribosyltransferase, gene gpt (Jann_2477), UniProt Q28PG8, EC 2.4.2.-, 2.4.2.22
  guanine + 5-phospho-alpha-D-ribose 1-diphosphate => GMP + diphosphate [RHEA:25424]
  xanthine + 5-phospho-alpha-D-ribose 1-diphosphate => XMP + diphosphate [RHEA:10800]
  hypoxanthine + 5-phospho-alpha-D-ribose 1-diphosphate => IMP + diphosphate [RHEA:17973]
  Cofactors: Mg(2+)
  Location: Cell inner membrane; Peripheral membrane protein
  Function: Purine salvage pathway enzyme that catalyzes the transfer of the ribosyl-5-phosphate group from 5-phospho-alpha-D-ribose 1-diphosphate (PRPP) to the N9 position of the 6-oxopurines guanine and xanthine to form the corresponding ribonucleotides GMP (guanosine 5'-monophosphate) and XMP (xanthosine 5'-monophosphate), with the release of PPi. To a lesser extent, also acts on hypoxanthine.
  Evidence for the pathway: by sequence model
